MNXR107617: acyl-CoA:beta-D-galactoside 6-acetyltransferase

Reaction: acetyl-CoA (MNXM1104266) + a beta-D-galactoside (MNXM90688) = CoA (MNXM727276) + a 6-acetyl-beta-D-galactoside (MNXM8199)
Not balanced or not checked.
Compounds:
- acetyl-CoA (MNXM1104266; chebi:57288), C23H34N7O17P3S, charge -4, SMILES CC(=O)SCCNC(=O)CCNC(=O)[C@H](O)C(C)(C)COP(=O)([O-])OP(=O)([O-])OC[C@H]1O[C@@H](N2C=NC3=C2N=CN=C3N)[C@H](O)[C@@H]1OP(=O)([O-])[O-]
- a beta-D-galactoside (MNXM90688; chebi:28034), C6H11O6*, charge 0, SMILES [*]O[C@@H]1O[C@H](CO)[C@H](O)[C@H](O)[C@H]1O
- CoA (MNXM727276; chebi:57287), C21H32N7O16P3S, charge -4, SMILES CC(C)(COP(=O)([O-])OP(=O)([O-])OC[C@H]1O[C@@H](N2C=NC3=C2N=CN=C3N)[C@H](O)[C@@H]1OP(=O)([O-])[O-])[C@@H](O)C(=O)NCCC(=O)NCCS
- a 6-acetyl-beta-D-galactoside (MNXM8199; chebi:28250), C8H13O7*, charge 0, SMILES [*]O[C@@H]1O[C@H](COC(C)=O)[C@H](O)[C@H](O)[C@H]1O
EC numbers: 2.3.1.18 (galactoside O-acetyltransferase)

The same reaction in each source database:
- KEGG R02616 (acyl-CoA:beta-D-galactoside 6-acetyltransferase): Acetyl-CoA + beta-D-Galactoside <=> CoA + 6-Acetyl-beta-D-galactoside
- MetaCyc GALACTOACETYLTRAN-RXN: a beta-D-galactoside + acetyl-CoA => a 6-acetyl-beta-D-galactoside + coenzyme A
- Rhea 15713: a beta-D-galactoside + acetyl-CoA = a 6-acetyl-beta-D-galactoside + CoA
- ModelSEED rxn06190 (Acyl-CoA:beta-D-galactoside 6-acetyltransferase; R02616): Acetyl-CoA + beta-D-Galactoside = CoA + 6-Acetyl-beta-D-galactoside
